Methionine-R-sulfoxide reductase B1 (gene SEPX1, UniProt Q3MHL9, BMDBP00547)

Organism: Bos taurus
Type: enzyme
EC: 1.8.4.12, 1.8.4.14
General function: Posttranslational modification, protein turnover, chaperones
Specific function: Methionine-sulfoxide reductase that specifically reduces methionine (R)-sulfoxide back to methionine. While in many cases, methionine oxidation is the result of random oxidation following oxidative stress, methionine oxidation is also a post-translational modification that takes place on specific residue. Acts as a regulator of actin assembly by reducing methionine (R)-sulfoxide mediated by MICALs (MICAL1, MICAL2 or MICAL3) on actin, thereby promoting filament repolymerization. Plays a role in innate immunity by reducing oxidized actin, leading to actin repolymerization in macrophages.

Associated metabolites:
L-Methionine; Selenium; Selenocysteine